Organism: Rickettsia peacockii (strain Rustic)

Member: Phosphatidylglycerol--prolipoprotein diacylglyceryl transferase, gene lgt (RPR_02420), UniProt C4K166, EC 2.5.1.145
  L-cysteinyl-[prolipoprotein] + a 1,2-diacyl-sn-glycero-3-phospho-(1'-sn-glycerol) = an S-1,2-diacyl-sn-glyceryl-L-cysteinyl-[prolipoprotein] + sn-glycerol 1-phosphate + H(+) [RHEA:56712]
  Location: Cell inner membrane; Multi-pass membrane protein
  Function: Catalyzes the transfer of the diacylglyceryl group from phosphatidylglycerol to the sulfhydryl group of the N-terminal cysteine of a prolipoprotein, the first step in the formation of mature lipoproteins.
  Evidence for the pathway: by sequence model

Pathway: lipoprotein biosynthesis (diacylglyceryl transfer) (protein modification) in Rickettsia peacockii (strain Rustic).
